Pathway figure: Illustrative model for interpreting the rearrangement of energy metabolism due to the NADPH dehydrogenase deficiency
Paper: NADPH Dehydrogenase Gene Regulates Energy Distribution and Fatty Acid Metabolism During Fruiting Body Formation in the Filamentous Fungus Podospora anserina
. Yanling Qiu, et al. Microb Biotechnol. 2026 Jun;19(6). PMC13269838, F8
Possible Homo sapiens genes, matched automatically to the figure's text: FAS, C2, CS, C3

Caption: Illustrative model for interpreting the rearrangement of energy metabolism due to the NADPH dehydrogenase deficiency. Deletion of NADPH dehydrogenase genes reduces intracellular oxidative phosphorylation, and cells maintain energy balance by increasing substrate‐level phosphorylation. Meanwhile, intracellular reducing power increases, promoting fatty acid synthesis and decreasing catabolism. 6PG‐DH, 6‐phosphogluconate dehydrogenase; CI, NADH dehydrogenase; CII, succinate dehydrogenase; CIII, ubiquinol‐cytochrome bc1 reductase; CIV, cytochrome c oxidase; CS, citrate synthase; FAS, fatty acid synthase; G6P‐DH, glucose‐6‐phosphate dehydrogenase; ME, malic enzyme; NPH, NADPH dehydrogenase; PPP, pentose phosphate pathway; Ribulose‐5‐P, Ribulose‐5‐phosphate; TCA, tricarboxylic acid cycle; UQ, CoQ/ubiquinone pool
